SynGO synapse annotation of Vangl2
Organism: Mus musculus
Type: Gene Ontology causal activity model
Rationale: Figure 1B: superresolution microscopy (3D-STORM) showed that Vangl2 colocalized with postsynaptic marker PSD-95 but not with the presynaptic marker Bassoon. Based on the known transmembrane topology of this protein, "integral component of ... membrane" term was selected. As also depicted by authors in Figure 1C.. Experimental description: M&M: "Hippocampi were dissected from E18.5 mice, and hippocampal neuron culture was performed as previously described" antibody: mouse anti-Vangl2 (Santa Cruz Biotechnology)

Annotated activities:
1. activity of Vangl2 [immunodetection assay, super-resolution microscopy: PMID 34407949]
   occurs in: postsynaptic density membrane (part of glutamatergic synapse (part of hippocampal formation)) [PMID 34407949]

Gene products: Vangl2